Reserpine
organism not stated, Comparative Toxicogenomics Database, MeSH D012110

Reserpine results in decreased activity of protein:
- SLC18A1, SLC18A2 (PMID 10332097)
- VMAT (PMID 16189511)

Reserpine binds to protein:
- ABCB1 (PMID 7808368)

Reserpine results in decreased activity of promoter:
- CCND1 (PMID 19607803)

Reserpine results in decreased expression of protein:
- NPY (PMID 2455193)

Reserpine results in increased secretion of protein:
- NPY (PMID 2455193)

Interactions in context:
- Reserpine inhibits the reaction [GAST protein results in increased activity of HDC protein] (PMID 12763636)

Effects on cell and tissue processes:
- [Reserpine results in decreased abundance of Norepinephrine] inhibits the reaction [amezinium results in increased regulation of blood pressure], in Blood Vessels (PMID 7197970)
- [Reserpine results in decreased abundance of Norepinephrine] inhibits the reaction [Tyramine results in increased regulation of blood pressure], in Blood Vessels (PMID 7197970)
- [Reserpine results in decreased abundance of Norepinephrine] inhibits the reaction [amezinium results in increased regulation of heart rate], in Heart (PMID 7197970)
